Curated chemical-gene interactions, Comparative Toxicogenomics Database
Organism: Homo sapiens

Interactions in context:
- ADH5 protein results in increased oxidation of the compound (PMID 23220590)
- Cimetidine inhibits the reaction [ADH5 protein results in increased oxidation of the compound] (PMID 23220590)

Compound: S-hydroxymethylglutathione (MeSH C029469)
